Pathway figure: Biochemical pathway of vitamin C synthesis in vertebrates
Paper: The Genetics of Vitamin C Loss in Vertebrates. Guy Drouin, et al. Curr Genomics. 2011 Aug;12(5):371-378. PMC3145266, F1
Possible Homo sapiens genes, matched automatically to the figure's text: HMOX2

Caption: Biochemical pathway of vitamin C synthesis in vertebrates. Numbers represent the following enzymes: 1. UDP-glucose pyrophosphorylase (EC 2.7.7.9), 2. UDP-glucose dehydrogenase (EC 1.1.1.22), 3. UDP-glucuronidase (EC 3.2.1.31), 4. Glucoronate reductase (EC 1.1.1.19), 5. Gluconolactonase (EC 3.1.1.17), 6. L-gulonolactone oxidase (GLO, EC 1.1.3.8), 7. L-gulonate 3-dehydrogenase (EC 1.1.1.45). This figure is based on information from references [, ].
